Shows that, owing to aging, there is an increased release of proinflammatory adipokines that stimulate the activation of TNF, TGFBR, and insulin receptors
Crosstalk between adipogenesis and aging: role of polyphenols in combating adipogenic-associated aging. Khalid Al-Regaiey, et al. Immun Ageing. 2024;21(NA). PMC11542427, F3

Shows that, owing to aging, there is an increased release of proinflammatory adipokines that stimulate the activation of TNF, TGFBR, and insulin receptors. These factors in turn activate the PPAR and C/EBP transcription factors, leading to abnormal adipogenesis and oxidative stress. However, the negative (_) sign in green indicates that polyphenols inhibit these pathways and instead activate AMPK and the Wnt signaling pathway, as shown by the plus (+) sign. This protective action helps mitigate the effects of aging on regulated pathways

Possible Homo sapiens genes, matched automatically to the figure's text: SMAD3, ULK1, APC, FOXO1, CTNNB1, UCP1, KLF5, EBP
